# 5-Carboxymethyl-2-hydroxymuconate
KEGG compound C04186

Properties
- Formula: C8H8O7
- Exact mass: 216.0270
- Mol weight: 216.14

Reactions
- 5-Carboxymethyl-2-hydroxymuconate <=> 5-Carboxy-2-oxohept-3-enedioate (R04379, EC 5.3.3.10)
- 2-Hydroxy-5-carboxymethylmuconate semialdehyde + NAD+ + H2O <=> 5-Carboxymethyl-2-hydroxymuconate + NADH + H+ (R04418, EC 1.1.1.312, 1.2.1.60)
- 2-Hydroxy-5-carboxymethylmuconate semialdehyde + NADP+ + H2O <=> 5-Carboxymethyl-2-hydroxymuconate + NADPH + H+ (R04419, EC 1.1.1.312)

Pathways
- Tyrosine metabolism (map00350)
- Metabolic pathways (map01100)
- Microbial metabolism in diverse environments (map01120)
- Degradation of aromatic compounds (map01220)

Modules
- Homoprotocatechuate degradation, homoprotocatechuate => 2-oxohept-3-enedioate (M00533)

Cross-references
- PubChem: 6862
- ChEBI: 2040
- J-GLOBAL: J1.192.171J
